Methane metabolism in Acinetobacter baumannii ATCC 17978
Subsystem of iACB23LX: Novel high-quality model of A. baumannii ATCC 17978 (BioModels MODEL2309120001), a genome-scale metabolic model of Acinetobacter baumannii ATCC 17978. It holds 20 reactions and 27 genes.

1. Acetate kinase, EC 2.7.2.1, 2.7.2.15
   Acetate + ATP ⇌ Acetyl phosphate + ADP  (cytosol)
   Genes: YP_001083539.1

2. Phosphotransacetylase, EC 2.3.1.8
   Acetyl-CoA + Phosphate ⇌ Acetyl phosphate + CoA  (cytosol)
   Genes: YP_001083538.1 or YP_001085362.2

3. Acetyl-CoA synthetase, EC 6.2.1.1
   Acetate + ATP + CoA → Acetyl-CoA + AMP + Diphosphate  (cytosol)
   Genes: YP_001083193.1 or YP_001085177.1 or YP_001086300.1

4. Aldehyde dehydrogenase  formaldehyde  NAD, EC 1.2.1.46
   Formaldehyde + H2O + NAD+ → Formate + 2 H+ + NADH  (cytosol)
   Genes: YP_001084304.1

5. Formate dehydrogenase, EC 1.2.1.2
   Formate + NAD+ → CO2 + NADH  (cytosol)
   Genes: YP_001085029.1 or YP_001085658.1 or YP_001085659.1

6. Enolase, EC 4.2.1.11
   D-Glycerate 2-phosphate ⇌ H2O + Phosphoenolpyruvate  (cytosol)
   Genes: YP_001084927.1

7. Phosphoenolpyruvate carboxylase, EC 4.1.1.31
   CO2 + H2O + Phosphoenolpyruvate → H+ + Oxaloacetate + Phosphate  (cytosol)
   Genes: YP_001086440.1

8. Malate dehydrogenase, EC 1.1.1.299, 1.1.1.37
   L-Malate + NAD+ ⇌ H+ + NADH + Oxaloacetate  (cytosol)
   Genes: YP_001086024.1

9. Fructose-bisphosphate aldolase, EC 4.1.2.13
   D-Fructose 1,6-bisphosphate ⇌ Dihydroxyacetone phosphate + Glyceraldehyde 3-phosphate  (cytosol)
   Genes: YP_001084573.2

10. Fructose-bisphosphatase, EC 3.1.3.11
   D-Fructose 1,6-bisphosphate + H2O → D-Fructose 6-phosphate + Phosphate  (cytosol)
   Genes: YP_001085615.1

11. Hydroxypyruvate reductase (NADH), EC 1.1.1.26, 1.1.1.29, 1.1.1.81
   H+ + Hydroxypyruvate + NADH → (R)-Glycerate + NAD+  (cytosol)
   Genes: YP_001085273.1

12. Phosphoglycerate mutase, EC 5.4.2.1, 5.4.2.11, 5.4.2.12
   D-Glycerate 2-phosphate ⇌ 3-Phospho-D-glycerate  (cytosol)
   Genes: YP_001083307.1

13. Phosphoglycerate dehydrogenase, EC 1.1.1.95
   3-Phospho-D-glycerate + NAD+ → 3-Phosphohydroxypyruvate + H+ + NADH  (cytosol)
   Genes: YP_001086151.1

14. Phosphoserine transaminase, EC 2.6.1.52
   3-Phosphohydroxypyruvate + L-Glutamate → 2-Oxoglutarate + O-Phospho-L-serine  (cytosol)
   Genes: YP_001085636.2

15. Phosphoserine phosphatase (L-serine), EC 3.1.3.3
   H2O + O-Phospho-L-serine → Phosphate + L-Serine  (cytosol)
   Genes: YP_001083472.1 or YP_001084989.1 or YP_001085516.1 or YP_001086377.1

16. Glycine hydroxymethyltransferase, reversible, EC 2.1.2.1
   L-Serine + 5,6,7,8-Tetrahydrofolate ⇌ Glycine + H2O + 5,10-Methylenetetrahydrofolate  (cytosol)
   Genes: YP_001084099.1 or YP_001084223.1

17. Phosphoenolpyruvate synthase, EC 2.7.9.2
   ATP + H2O + Pyruvate → AMP + 2 H+ + Phosphoenolpyruvate + Phosphate  (cytosol)
   Genes: YP_001085193.1

18. S-Formylglutathione hydralase, EC 3.1.2.12
   S-Formylglutathione + H2O → Formate + Reduced glutathione + H+  (cytosol)
   Genes: YP_001083749.1

19. Formaldehyde glutathione ligase, EC 4.4.1.22
   Formaldehyde + Reduced glutathione + H+ → Hydroxymethylglutathione  (cytosol)
   Genes: none (spontaneous)

20. Formaldehyde dehydrogenase, EC 1.1.1.284
   Hydroxymethylglutathione + NAD+ → 2 H+ + S-Formylglutathione + NADH  (cytosol)
   Genes: YP_001084304.1